MNXR197452: 3-methylurate synthase

Reaction: 3-methylurate = 3-methylxanthine
Not balanced or not checked.
Compounds:
- 3-methylurate (MNXM1369254; seedM:cpd23446), C6H6N4O3, charge 0, SMILES CN1C(=O)NC(O)=C2[N-]C(=O)[NH+]=C21
- 3-methylxanthine (MNXM1890; chebi:62208), C6H6N4O2, charge 0, SMILES CN1C(=O)NC(=O)C2=C1N=CN2

The same reaction in each source database:
- ModelSEED rxn23396 (3-methylurate synthase; RXN-13114.c): 3-Methylxanthine = 3-methylurate
